Text mining of the figure suggests these Homo sapiens genes: PAH, MAOA, TH, DDC, DBH, COMT

Caption: Representation of the dopamine pathway with the metabolic genes indicated. The other genes genotyped in this study are SLC6A3, the dopamine transporter. PTS (6-pyruvoyltetrahydropterin synthase) an enzyme part of the tetrahydrobiopterin pathway, and YWHAB (Tyrosine-3-monooxygenase activation protein).
Paper: Examination of Association to Autism of Common Genetic Variation in Genes Related to Dopamine. B.M. Anderson, et al. Autism Res. ;1(6):364-369. PMC2947794, F1
Pathway figure: Examination of Association to Autism of Common Genetic Variation in Genes Related to Dopamine
